Increased LCN2/iron complex  binds to SLC22A17 receptor in neuron
Key event 2148, AOP-Wiki

Level of organisation: Molecular
Downstream events: Increased intracelluar Iron accumulation

Part of:
- Increased LCN2/iron complex leading to neurological disorders (AOP 498, as molecular initiating event)